Curated chemical-gene interactions, Comparative Toxicogenomics Database
Organism: Homo sapiens

The compound results in increased expression of mRNA:
- ABCC5, AHRR, ALDH1A3, ALDH3A1, AMER2, ATOH8, CCNG2, CREB1, DDIT4, FSBP, GJB2, HMOX1, IGF1R, IL17REL, MDM2, MEF2B, RNA18S5, RPS10-NUDT3, RUNX2, SLC7A11, SLC7A5, STC2, TSPEAR (PMID 32251684)
- AHR, CCND1, E2F1, ETV6, IKZF1, MKI67, NANOG, POU5F1, RUNX1, SOX2 (PMID 35687267)
- AKR1C1, CYP1A1, CYP1A2, CYP1B1, NQO1 (PMID 17253728)
- ETS1, ITGA2, JUN, MMP2, SNAI1 (PMID 21635667)
- IER3, LGALS1, RHOC, TIMP1 (PMID 22579512)

The compound results in decreased expression of mRNA:
- ADORA1, CCNA2, CEBPB, CENPA, CTSB, CTSD, CXCL12, FAM226B, FOS, KRT19, PGR, PHF19, PHOSPHO2-KLHL23, PKIB, RARA, RET, RGPD3, SEMA3B, SGK1, SIAH2, TBC1D3G, TFAP2C, TFF1, TMEFF1, XBP1 (PMID 32251684)
- CADM1, CELSR2, CLDN17, COL2A1, COL4A6, ERBB2, FREM1, MYLK, RELN, SHC3, TLN2, VAV3 (PMID 21635667)
- NDC80, PAH (PMID 22579512)

The compound results in increased expression of protein:
- AHR, CYP1B1, E2F1, ETV6, IDO1, IDO2, IKZF1, ISX, MKI67, POU5F1, RUNX1, TDO2 (PMID 35687267)
- CYP1A1 (PMID 19463884)

The compound results in increased activity of protein:
- AHR (PMID 17665671)

The compound binds to protein:
- ESR1 (PMID 32251684)

The compound results in increased phosphorylation of protein:
- MAPK14 (PMID 21635667)

The compound results in increased cleavage of protein:
- PARP1 (PMID 21132278)

Interactions in context:
- 1-methyltryptophan inhibits the reaction [the compound results in increased expression of AHR protein] (PMID 35687267)
- 2-tert-butyl-9-fluoro-3,6-dihydro-7H-benz(h)imidazo(4,5-f)isoquinoline-7-one inhibits the reaction [the compound results in increased expression of AHR protein] (PMID 35687267)
- AHR promotes the reaction [the compound results in increased expression of IKZF1 protein] (PMID 35687267)
- AHR promotes the reaction [the compound results in increased expression of POU5F1 protein] (PMID 35687267)
- AHR protein promotes the reaction [the compound results in increased expression of CCND1 protein] (PMID 35687267)
- AHR protein promotes the reaction [the compound results in increased expression of E2F1 protein] (PMID 35687267)
- AHR protein promotes the reaction [the compound results in increased expression of ETV6 protein] (PMID 35687267)
- AHR protein promotes the reaction [the compound results in increased expression of MKI67 protein] (PMID 35687267)
- AHR protein promotes the reaction [the compound results in increased expression of MYC protein] (PMID 35687267)
- AHR protein promotes the reaction [the compound results in increased expression of RUNX1 protein] (PMID 35687267)
- [benz(a)anthracene co-treated with Benzo(a)pyrene co-treated with benzo(j)fluoranthene co-treated with benzo(k)fluoranthene co-treated with chrysene co-treated with fluoranthene co-treated with pyrene] promotes the reaction [the compound results in increased activity of AHR protein] (PMID 17665671)
- [benz(a)anthracene co-treated with Benzo(a)pyrene co-treated with benzo(j)fluoranthene co-treated with benzo(k)fluoranthene co-treated with chrysene co-treated with the compound co-treated with fluoranthene] promotes the reaction [pyrene results in increased activity of AHR protein] (PMID 17665671)
- [benz(a)anthracene co-treated with Benzo(a)pyrene co-treated with benzo(j)fluoranthene co-treated with benzo(k)fluoranthene co-treated with chrysene co-treated with the compound co-treated with pyrene] promotes the reaction [fluoranthene results in increased activity of AHR protein] (PMID 17665671)
- [benz(a)anthracene co-treated with Benzo(a)pyrene co-treated with benzo(j)fluoranthene co-treated with benzo(k)fluoranthene co-treated with the compound co-treated with fluoranthene co-treated with pyrene] promotes the reaction [chrysene results in increased activity of AHR protein] (PMID 17665671)
- [benz(a)anthracene co-treated with Benzo(a)pyrene co-treated with benzo(j)fluoranthene co-treated with chrysene co-treated with the compound co-treated with fluoranthene co-treated with pyrene] promotes the reaction [benzo(k)fluoranthene results in increased activity of AHR protein] (PMID 17665671)
- [benz(a)anthracene co-treated with Benzo(a)pyrene co-treated with benzo(k)fluoranthene co-treated with chrysene co-treated with the compound co-treated with fluoranthene co-treated with pyrene] promotes the reaction [benzo(j)fluoranthene results in increased activity of AHR protein] (PMID 17665671)
- [benz(a)anthracene co-treated with benzo(j)fluoranthene co-treated with benzo(k)fluoranthene co-treated with chrysene co-treated with the compound co-treated with fluoranthene co-treated with pyrene] promotes the reaction [Benzo(a)pyrene results in increased activity of AHR protein] (PMID 17665671)
- [Benzo(a)pyrene co-treated with benzo(j)fluoranthene co-treated with benzo(k)fluoranthene co-treated with chrysene co-treated with the compound co-treated with fluoranthene co-treated with pyrene] promotes the reaction [benz(a)anthracene results in increased activity of AHR protein] (PMID 17665671)
- epacadostat inhibits the reaction [the compound results in increased expression of AHR protein] (PMID 35687267)
- the compound promotes the reaction [AHR protein results in increased expression of CYP1A1 mRNA] (PMID 21781905)
- [the compound results in increased expression of AHR protein] which results in increased abundance of Kynurenine (PMID 35687267)
- U 0126 inhibits the reaction [the compound results in increased expression of AHR protein] (PMID 35687267)
- 1-methyltryptophan inhibits the reaction [the compound results in increased expression of CCND1 protein] (PMID 35687267)
- 2-tert-butyl-9-fluoro-3,6-dihydro-7H-benz(h)imidazo(4,5-f)isoquinoline-7-one inhibits the reaction [the compound results in increased expression of CCND1 protein] (PMID 35687267)
- epacadostat inhibits the reaction [the compound results in increased expression of CCND1 protein] (PMID 35687267)
- U 0126 inhibits the reaction [the compound results in increased expression of CCND1 protein] (PMID 35687267)
- Dexamethasone inhibits the reaction [the compound results in increased expression of CYP1A1 protein] (PMID 19463884)
- 1-methyltryptophan inhibits the reaction [the compound results in increased expression of CYP1B1 protein] (PMID 35687267)
- 2-tert-butyl-9-fluoro-3,6-dihydro-7H-benz(h)imidazo(4,5-f)isoquinoline-7-one inhibits the reaction [the compound results in increased expression of CYP1B1 protein] (PMID 35687267)
- epacadostat inhibits the reaction [the compound results in increased expression of CYP1B1 protein] (PMID 35687267)
- U 0126 inhibits the reaction [the compound results in increased expression of CYP1B1 protein] (PMID 35687267)
- 1-methyltryptophan inhibits the reaction [the compound results in increased expression of E2F1 protein] (PMID 35687267)
- 2-tert-butyl-9-fluoro-3,6-dihydro-7H-benz(h)imidazo(4,5-f)isoquinoline-7-one inhibits the reaction [the compound results in increased expression of E2F1 protein] (PMID 35687267)
- epacadostat inhibits the reaction [the compound results in increased expression of E2F1 protein] (PMID 35687267)
- U 0126 inhibits the reaction [the compound results in increased expression of E2F1 protein] (PMID 35687267)
- Acetylcysteine inhibits the reaction [the compound results in increased expression of ETS1 mRNA] (PMID 21635667)
- SB 203580 inhibits the reaction [the compound results in increased expression of ETS1 mRNA] (PMID 21635667)
- 1-methyltryptophan inhibits the reaction [the compound results in increased expression of ETV6 protein] (PMID 35687267)
- epacadostat inhibits the reaction [the compound results in increased expression of ETV6 protein] (PMID 35687267)
- Acetylcysteine inhibits the reaction [the compound results in increased expression of ITGA2 mRNA] (PMID 21635667)
- SB 203580 inhibits the reaction [the compound results in increased expression of ITGA2 mRNA] (PMID 21635667)
- Acetylcysteine inhibits the reaction [the compound results in increased expression of JUN mRNA] (PMID 21635667)
- SB 203580 inhibits the reaction [the compound results in increased expression of JUN mRNA] (PMID 21635667)
- Acetylcysteine inhibits the reaction [the compound results in increased phosphorylation of MAPK14 protein] (PMID 21635667)
- SB 203580 inhibits the reaction [the compound results in increased phosphorylation of MAPK14 protein] (PMID 21635667)
- 1-methyltryptophan inhibits the reaction [the compound results in increased expression of MKI67 protein] (PMID 35687267)
- epacadostat inhibits the reaction [the compound results in increased expression of MKI67 protein] (PMID 35687267)
- Acetylcysteine inhibits the reaction [the compound results in increased expression of MMP2 mRNA] (PMID 21635667)
- SB 203580 inhibits the reaction [the compound results in increased expression of MMP2 mRNA] (PMID 21635667)
- 1-methyltryptophan inhibits the reaction [the compound results in increased expression of POU5F1 protein] (PMID 35687267)
- 2-tert-butyl-9-fluoro-3,6-dihydro-7H-benz(h)imidazo(4,5-f)isoquinoline-7-one inhibits the reaction [the compound results in increased expression of POU5F1 protein] (PMID 35687267)
- epacadostat inhibits the reaction [the compound results in increased expression of POU5F1 protein] (PMID 35687267)
- U 0126 inhibits the reaction [the compound results in increased expression of POU5F1 protein] (PMID 35687267)
- 1-methyltryptophan inhibits the reaction [the compound results in increased expression of RUNX1 protein] (PMID 35687267)
- epacadostat inhibits the reaction [the compound results in increased expression of RUNX1 protein] (PMID 35687267)
- Acetylcysteine inhibits the reaction [the compound results in increased expression of SNAI1 mRNA] (PMID 21635667)
- SB 203580 inhibits the reaction [the compound results in increased expression of SNAI1 mRNA] (PMID 21635667)
- 1-methyltryptophan inhibits the reaction [the compound results in increased expression of TDO2 protein] (PMID 35687267)
- epacadostat inhibits the reaction [the compound results in increased expression of TDO2 protein] (PMID 35687267)

Effects on cell and tissue processes:
- 1-methyltryptophan inhibits the reaction [AHR protein promotes the reaction [the compound results in increased cell population proliferation]], in Cell Line, Tumor, Precursor Cells, B-Lymphoid (PMID 35687267)
- 2-tert-butyl-9-fluoro-3,6-dihydro-7H-benz(h)imidazo(4,5-f)isoquinoline-7-one inhibits the reaction [the compound results in increased cell population proliferation], in Cell Line, Tumor, Precursor Cells, B-Lymphoid (PMID 35687267)
- AHR protein promotes the reaction [the compound results in increased cell population proliferation], in Cell Line, Tumor, Precursor Cells, B-Lymphoid (PMID 35687267)
- epacadostat inhibits the reaction [AHR protein promotes the reaction [the compound results in increased cell population proliferation]], in Cell Line, Tumor, Precursor Cells, B-Lymphoid (PMID 35687267)
- the compound results in increased cell population proliferation, in Cell Line, Tumor, Precursor Cells, B-Lymphoid (PMID 35687267)
- U 0126 inhibits the reaction [the compound results in increased cell population proliferation], in Cell Line, Tumor, Precursor Cells, B-Lymphoid (PMID 35687267)
- the compound results in increased glutathione metabolic process, in Alveolar Epithelial Cells, Cell Line (PMID 29526570)
- [the compound results in increased glutathione metabolic process] which results in decreased abundance of Glutathione, in Alveolar Epithelial Cells, Cell Line (PMID 29526570)
- the compound results in increased negative regulation of cell population proliferation, in Alveolar Epithelial Cells, Cell Line (PMID 29526570)
- the compound results in increased negative regulation of superoxide dismutase activity, in Alveolar Epithelial Cells, Cell Line (PMID 29526570)
- the compound results in increased positive regulation of execution phase of apoptosis, in Alveolar Epithelial Cells, Cell Line (PMID 29526570)
- the compound results in increased positive regulation of reactive oxygen species biosynthetic process, in Alveolar Epithelial Cells, Cell Line (PMID 29526570)
- 1-methyltryptophan inhibits the reaction [AHR protein promotes the reaction [the compound results in increased tryptophan catabolic process to kynurenine]], in Cell Line, Tumor, Precursor Cells, B-Lymphoid (PMID 35687267)
- 2-tert-butyl-9-fluoro-3,6-dihydro-7H-benz(h)imidazo(4,5-f)isoquinoline-7-one inhibits the reaction [the compound results in increased tryptophan catabolic process to kynurenine], in Cell Line, Tumor, Precursor Cells, B-Lymphoid (PMID 35687267)
- AHR protein promotes the reaction [the compound results in increased tryptophan catabolic process to kynurenine], in Cell Line, Tumor, Precursor Cells, B-Lymphoid (PMID 35687267)
- epacadostat inhibits the reaction [AHR protein promotes the reaction [the compound results in increased tryptophan catabolic process to kynurenine]], in Cell Line, Tumor, Precursor Cells, B-Lymphoid (PMID 35687267)
- the compound results in increased tryptophan catabolic process to kynurenine, in Cell Line, Tumor, Precursor Cells, B-Lymphoid (PMID 35687267)
- U 0126 inhibits the reaction [the compound results in increased tryptophan catabolic process to kynurenine], in Cell Line, Tumor, Precursor Cells, B-Lymphoid (PMID 35687267)

Compound: indeno(1,2,3-cd)pyrene (MeSH C041508)
